Regulog: NorR - Ralstonia
Species: Ralstonia
Database: RegPrecise 3
Biological process: Nitrosative stress response
Effector: Nitric oxide
Regulator family: Fis
Regulator type: Transcription factor
Regulation mode: activator (repressor)
Genomes: Cupriavidus taiwanensis (3 genes); Ralstonia eutropha JMP134 (3 genes); Ralstonia metallidurans CH34 (2 genes); Ralstonia solanacearum GMI1000 (2 genes); Ralstonia eutropha H16 (6 genes); Ralstonia pickettii 12J (2 genes)
Most common sites: AAGGGTATTAACTACCCTA, CGCGGTACTAATTACCCTT, CATGGTGAAAAAAACCTCA, AAGGGTAATTAGTACCGCG, TAGGGTAGTTAATACCCTT, TAGGGTCATAAATACCTTA

Regulated gene orthologs, most conserved first:
- norR (anaerobic nitric oxide reductase transcription regulator, Fis family): 6 of 6 genomes (RALTA_B2089, Reut_B5057, Rmet_3166, RS02290, H16_B2325, Rpic_4656)
- norA (Nitric oxide-dependent regulator DnrN or NorA): 5 of 6 genomes (RALTA_B2088, Reut_B5056, RS02289, H16_B2324, Rpic_4655)
- norB (Nitric-oxide reductase (EC 1.7.99.7), quinol-dependent): 4 of 6 genomes (RALTA_B2087, Reut_B5055, Rmet_3167, H16_B2323)
